Organism: Mus musculus

Ligands in cell-cell communication lists:
1. Calcium: listed by MEBOCOST; metabolite channel
2. [this receptor] (Gap junction alpha-10 protein): listed by NeuronChatDB; Gap-junction-protein

Receptor: Gja10
Protein name: Gap junction alpha-10 protein